iECSE_1348: Histidine Metabolism
Organism: Escherichia coli SE11
10 reactions and 9 genes.

1. Phosphoribosylpyrophosphate synthetase (PRPPS), EC 2.7.6.1
   ATP + Alpha-D-Ribose 5-phosphate <-> AMP + H+ + 5-Phospho-alpha-D-ribose 1-diphosphate  (cytosol)
   Genes: ECSE_1257

2. ATP phosphoribosyltransferase (ATPPRT), EC 2.4.2.17
   ATP + 5-Phospho-alpha-D-ribose 1-diphosphate -> Diphosphate + 1-(5-Phosphoribosyl)-ATP  (cytosol)
   Genes: ECSE_2293

3. Phosphoribosyl-ATP pyrophosphatase (PRATPP), EC 3.6.1.31
   H2O + 1-(5-Phosphoribosyl)-ATP -> H+ + Diphosphate + 1-(5-Phosphoribosyl)-AMP  (cytosol)
   Genes: ECSE_2300

4. Phosphoribosyl-AMP cyclohydrolase (PRAMPC), EC 3.5.4.19
   H2O + 1-(5-Phosphoribosyl)-AMP -> 1-(5-Phosphoribosyl)-5-[(5-phosphoribosylamino)methylideneamino]imidazole-4-carboxamide  (cytosol)
   Genes: ECSE_2300

5. 1-(5-phosphoribosyl)-5-[(5-phosphoribosylamino)methylideneamino)imidazole-4-carboxamide isomerase (PRMICI), EC 5.3.1.16
   1-(5-Phosphoribosyl)-5-[(5-phosphoribosylamino)methylideneamino]imidazole-4-carboxamide <-> 5-[(5-phospho-1-deoxyribulos-1-ylamino)methylideneamino]-1-(5-phosphoribosyl)imidazole-4-carboxamide  (cytosol)
   Genes: ECSE_2298

6. Imidazole-glycerol-3-phosphate synthase (IG3PS), EC 4.1.3.-, 2.4.2.-
   L-Glutamine + 5-[(5-phospho-1-deoxyribulos-1-ylamino)methylideneamino]-1-(5-phosphoribosyl)imidazole-4-carboxamide -> 5-Amino-1-(5-Phospho-D-ribosyl)imidazole-4-carboxamide + D-erythro-1-(Imidazol-4-yl)glycerol 3-phosphate + L-Glutamate + H+  (cytosol)
   Genes: ECSE_2297 and ECSE_2299

7. Imidazoleglycerol-phosphate dehydratase (IGPDH), EC 4.2.1.19
   D-erythro-1-(Imidazol-4-yl)glycerol 3-phosphate -> H2O + 3-(Imidazol-4-yl)-2-oxopropyl phosphate  (cytosol)
   Genes: ECSE_2296

8. Histidinol-phosphate transaminase (HSTPT), EC 2.6.1.9
   L-Glutamate + 3-(Imidazol-4-yl)-2-oxopropyl phosphate -> 2-Oxoglutarate + L-Histidinol phosphate  (cytosol)
   Genes: ECSE_2295

9. Histidinol-phosphatase (HISTP), EC 3.1.3.15
   H2O + L-Histidinol phosphate -> L-Histidinol + Phosphate  (cytosol)
   Genes: ECSE_2296

10. Histidinol dehydrogenase (HISTD), EC 1.1.1.23
   H2O + L-Histidinol + 2 NAD+ -> 3 H+ + L-Histidine + 2 NADH  (cytosol)
   Genes: ECSE_2294